MNXR200315: reaction in the MetaNetX namespace

Reaction: 5'-deoxyadenosine + N-Acetylbialaphos + cob(III)alamin + L-methionine = S-adenosyl-L-methionine + N-Acetyldemethylphosphinothricin tripeptide + Methylcobalamin
Mass and charge balanced.
Compounds:
- 5'-deoxyadenosine (MNXM1103313; chebi:17319), C10H13N5O3, charge 0, SMILES C[C@H]1O[C@@H](N2C=NC3=C2N=CN=C3N)[C@H](O)[C@@H]1O
- N-Acetylbialaphos (MNXM5233; chebi:81407), C13H24N3O7P, charge 0, SMILES CC(=O)N[C@@H](CCP(C)(=O)O)C(=O)N[C@@H](C)C(=O)N[C@@H](C)C(=O)O
- cob(III)alamin (MNXM736798; seedM:cpd31979), C62H87CoN13O14P, charge 0, SMILES CC1=C(C)C=C2C(=C1)N1C=[N+]2[C@H]2O[C@H](CO)[C@@H](OP(=O)([O-])O[C@H](C)CNC(=O)CC[C@@]3(C)C4=C(C)C5=[N+]6C(=CC7=C(CCC(N)=O)[C@](C)(CC(N)=O)C8=C(C)C9=[N+]%10[C@@](C)([C@@H]([C@@H]3CC(N)=O)N4[Co-2]16%10N78)[C@@](C)(CC(N)=O)[C@@H]9CCC(N)=O)C(C)(C)[C@@H]5CCC(N)=O)[C@H]2O
- L-methionine (MNXM738804; chebi:57844), C5H11NO2S, charge 0, SMILES CSCC[C@H]([NH3+])C(=O)[O-]
- S-adenosyl-L-methionine (MNXM1363767; chebi:59789), C15H23N6O5S, charge 1, SMILES C[S+](CC[C@H]([NH3+])C(=O)[O-])C[C@H]1O[C@@H](N2C=NC3=C2N=CN=C3N)[C@H](O)[C@@H]1O
- N-Acetyldemethylphosphinothricin tripeptide (MNXM5835; chebi:81406), C12H22N3O7P, charge 0, SMILES CC(=O)N[C@@H](CC[PH](=O)O)C(=O)N[C@@H](C)C(=O)N[C@@H](C)C(=O)O
- Methylcobalamin (MNXM727391; seedM:cpd12878), C63H90CoN13O14P, charge -1, SMILES CC1=C(C)C=C2C(=C1)N1C=[N+]2[C@H]2O[C@H](CO)[C@@H](OP(=O)([O-])O[C@H](C)CNC(=O)CC[C@@]3(C)C4=C(C)C5=[N+]6C(=CC7=C(CCC(N)=O)[C@](C)(CC(N)=O)C8=C(C)C9=[N+]%10[C@@](C)([C@@H]([C@@H]3CC(N)=O)N4[Co-3]16%10(C)N78)[C@@](C)(CC(N)=O)[C@@H]9CCC(N)=O)C(C)(C)[C@@H]5CCC(N)=O)[C@H]2O

The same reaction in each source database:
- MetaCyc RXN-23827: methylcob(III)alamin + N-acetyldemethylphosphinothricin tripeptide + S-adenosyl-L-methionine => cob(III)alamin + N-acetylphosphinothricin tripeptide + L-methionine + 5'-deoxyadenosine
